Kinetic measurements of one enzymatic reaction
Homo sapiens: creatine kinase (EC 2.7.3.2).
  forward direction; pH 7.5, 37 °C; concentration(Phosphocreatine) 0.005 M, Vmax/Km(Cidofovir monophosphate) 8.5e-06 l g^-1 s^-1, Km(Cidofovir monophosphate) 0.00777 ± 0.00083 M, Vmax 6.667e-08 ± 6.667e-09 mol s^-1 g^-1

Reaction: Phosphocreatine + Cidofovir monophosphate <-> Creatine + Cidofovir diphosphate (SABIO-RK)
MetaNetX Reaction: MNXR129738